Pathway figure: Inhibition of YAP/TAZ transcriptional coactivators by LATS1/2
Paper: Hippo Pathway in Organ Size Control, Tissue Homeostasis, and Cancer. Fa-Xing Yu, et al. Cell. ;163(4):811-828. PMC4638384, Figure 1
Candidate Homo sapiens genes, from OCR of the figure and alias matching: MST1, SAV1, LATS1, VGLL4, TEAD1, TEAD2, TEAD4, TEAD3

Caption: Inhibition of YAP/TAZ transcriptional coactivators by LATS1/2. (A) When Hippo signaling is off, YAP/TAZ enters the nucleus, competes with VGLL4 for TEADs, and recruits other factors to induce gene transcription. YAP/TAZ may bind proximal promoters or distal enhancers of target genes to induce transcription. (B) When Hippo signaling is on, YAP/TAZ is phosphorylated by LATS1/2 on multiple sites, resulting interaction with 14-3-3 and cytoplasmic retention; phosphorylation also leads to YAP/TAZ poly-ubiquitination and degradation. VGLL4 interacts with TEADs and represses target gene transcription.
